# DPYSL5
Type: protein
Organism: Homo sapiens
Identifier: Q9BPU6
Protein name: Dihydropyrimidinase-related protein 5

Curated causal relations that act on it:
1. GSK3B (Glycogen synthase kinase-3 beta) up-regulates the activity of DPYSL5 by phosphorylation at Thr516 (TPLADTPtRPVTRHG).
  Evidence (PMID 25040932; Homo sapiens, neuron): The T516 phosphorylation was achieved by the glycogen synthase kinase-3beta (GSK-3beta), which can phosphorylate the wildtype protein but not the non-phosphorylatable mutant. Furthermore, we have shown that T516 phosphorylation is essential for the tubulin-binding property of CRMP5. Therefore, CRMP5-induced growth inhibition is dependent on T516 phosphorylation through the GSK-3beta pathway.